Trehalose metabolism illustrated in Mycobacterium in the presence of glycogen and maltose
Trends in bacterial trehalose metabolism and significant nodes of metabolic pathway in the direction of trehalose accumulation. Rohit Ruhal, et al. Microb Biotechnol. 2013 Sep;6(5):493-502. PMC3918152, F3

Trehalose metabolism illustrated in Mycobacterium in the presence of glycogen and maltose. TreS plays important role when glycogen and maltose present together in vivo, but direction of reaction can be determined by concentration of these substrates, role of maltose kinase also presented in the figure. α 1,4 glucan:maltose-1-P maltosyltransferase is shown as GMPMT. Figure adapted from the literature (De Smet et al., ; Pan et al., ; Elbein et al., ; Mendes et al., ).

Automatic matches of the figure's words to Homo sapiens gene names (unchecked): TREH, MAK
